Organism: Streptococcus sanguinis SK36
Source: RegPrecise 3
Regulator type: RNA regulatory element
Size: 1 genes in 1 operons
Method: comparative genomics reconstruction; positions are relative to the first gene's start codon

Regulated operons:
Operon ileS
  Element: AGATTGTAAAAACAC... at -268 (score 92.1)
  ileS (SSA_0661): Isoleucyl-tRNA synthetase (EC 6.1.1.5)

Regulon: T-box(Ile) regulon
Biological process: Amino acid metabolism
Effector: Ile-tRNA
Regulator family: RF00230
Regulog: T-box(Ile) - Streptococcaceae
